A drug

[Properties]
- Formula: C9H14N4O3S
- Exact mass: 258.0787
- Mol weight: 258.30

[Efficacy]
- Antiprotozoal (trichomonas)

[Class]
- Antiparasitic
- DG01884  Imidazole antiprotozoal

The drug described above: Sulnidazole (USAN/INN)
KEGG drug D05966

[Classification]
- Drug groups > Antiparasitic > DG01884  Imidazole antiprotozoal

[Comment]
- Nitroimidazole derivative

[Cross-references]
- CAS: 51022-76-5
- PubChem: 47207624
- ChEBI: 177595
- LigandBox: D05966
- J-GLOBAL: J10.284I
